Data on one enzyme class from the literature (BRENDA)
Natural substrates and products in Porphyromonas gingivalis: the production of prolyl tripeptidyl peptidase may contribute to the pathogenesis of periodontal tissue destruction though the mutual interaction of this enzyme, host and bacterial collagenases, and dipeptidyl peptidases in the degradation of collagen during the course of infection [Banbula 1999]; the enzyme releases a tripeptide, X-X-P, from substrates exposing of a free N-terminus and a proline residue in the third position [Schulze 2018]
Substrates and products in Porphyromonas gingivalis: Ala-Arg-Pro-Ala-D-Lys-amide + H2O -> Ala-Arg-Pro + Ala-D-Lys-amide [Banbula 1999]; Ala-Phe-Pro-p-nitroanilide + H2O -> Ala-Phe-Pro + p-nitroaniline [Banbula 1999]; Arg-Gly-Pro-Phe-Pro-Ile + H2O -> Arg-Gly-Pro + Phe-Pro-Ile [Banbula 1999]; Arg-His-Pro-Lys-Tyr-Lys-Thr-Glu-Leu + H2O -> Arg-His-Pro + Lys-Tyr-Lys-Thr-Glu-Leu [Banbula 1999]; Arg-Pro-Pro-Gly-Phe + H2O -> Arg-Pro-Pro + Gly-Phe [Banbula 1999]; Arg-Pro-Pro-Gly-Phe-Ser-Pro-Phe-Arg + H2O -> Arg-Pro-Pro + Gly-Phe-Ser-Pro-Phe-Arg [Banbula 1999]; Gly-Pro-p-nitroanilide + H2O -> Gly-Pro + p-nitroaniline (no activity) [Banbula 1999]; Gly-Val-Pro-Lys-Thr-His-Leu-Glu-Leu + H2O -> Gly-Val-Pro + Lys-Thr-His-Leu-Glu-Leu [Banbula 1999]; Human cystatin C + H2O -> ? (cleavage of a tripeptide, NH2-Xaa-Xaa-Pro, from the amino terminus) [Banbula 1999]; interleukin 6 + H2O -> ? (cleavage of a tripeptide, NH2-Xaa-Xaa-Pro, from the amino terminus) [Banbula 1999]; the enzyme possesses the absolute requirement for the proline residue in the P1 position. A free alpha-amino group is absolutely required for cleavage after the third proline residue. No cleavage of: benzyloxycarbonyl-Gly-Pro-p-nitroanilide, benzyloxycarbonyl-Ala-Pro-p-nitroanilide, Pro-p-nitroanilide, Lys-Arg-Pro-Pro-Gly-Phe-Ser-Pro-Phe-Arg, Tyr-Arg-Pro-Pro-Gly-Phe-Ser-Pro-Phe-Arg, Arg-Pro-Hyp-Gly-Phe-Ser-Pro-Phe-Arg, Arg-Pro-Lys-Pro-Gln-Gln-Phe-Phe-Gly-leu-Met-NH2, acetyl-Val-Pro-Pro-Gly-Glu-Asp-Ser-Lys [Banbula 1999]; Pro-Asn-Pro-Asn-Gln-Gly-Asn-Phe-Ile + H2O -> Pro-Asn-Pro + Asn-Gln-Gly-Asn-Phe-Ile [Banbula 1999]; Val-Glu-Pro-Ile-Pro-Tyr + H2O -> Val-Glu-Pro + Ile-Pro-Tyr [Banbula 1999]; Val-Pro-Pro-Gly-Glu-Asp-Ser-Lys + H2O -> Val-Pro-Pro + Gly-Glu-Asp-Ser-Lys [Banbula 1999]; Val-Pro-Pro-Gly-Glu-Asp-Ser-Lys-Glu-Val-Ala-Ala-Pro-His-Arg-Gln + H2O -> Val-Pro-Pro + Gly-Glu-Asp-Ser-Lys-Glu-Val-Ala-Ala-Pro-His-Arg-Gln [Banbula 1999]; Ala-Phe-Pro-2-naphthylamide + H2O -> Ala-Phe-Pro + 2-naphthylamine [Ito 2006, Xu 2008]; Ala-Phe-Pro-beta-naphthylamide + H2O -> Ala-Phe-Pro + beta-naphthylamine [Ito 2006, Xu 2008]; Gly-Ala-Pro-2-naphthylamide + H2O -> Gly-Ala-Pro + 2-naphthylamine [Ito 2006, Xu 2008]; Gly-Ala-Pro-beta-naphthylamide + H2O -> Gly-Ala-Pro + beta-naphthylamine [Ito 2006, Xu 2008]; no activity with Pro-2-naphthylamide, Gly-Pro-2-naphthylamide, Z-Gly-Pro-2-naphthylamide, Z-Gly-Ala-Pro-2-naphthylamide, Z-Ala-Gly-Pro-2-naphthylamide, Gly-Ala-Gly-Pro-2-naphthylamide, Z-Gly-Ala-Gly-Pro-2-naphthylamide, and Ala-Gly-Ala-Gly-Pro-2-naphthylamide [Ito 2006]
Substrates and products in Porphyromonas gingivalis: Z-Gly-Ala-Pro-2-naphthylamide + H2O -> Z-Gly-Ala-Pro + 2-naphthylamine [Xu 2008]; L-Asp-L-Ala-L-Pro-4-nitroanilide + H2O -> L-Asp-L-Ala-L-Pro + 4-nitroaniline [Schulze 2018]; the cleavage of a meprin beta (EC 3.4.24.63) substrate leads to generation of the PtP substrate, and the activity of PtP results in release of a chromophore or fluorophore, coupled assay method evaluation, overview [Schulze 2018]
Metals and ions in Porphyromonas gingivalis: Ca2+ (required) [Schulze 2018]
Activators (+) in Porphyromonas gingivalis: iodoacetamide (5 mM, 2fold stimulation) [Banbula 1999]
Inhibitors (-) in Porphyromonas gingivalis: 3,4-dichloroisocoumarin (1 mM; 44% inhibition) [Banbula 1999]; diisopropyl fluorophosphate (10 mM, complete inhibition) [Banbula 1999]; Pefabloc SC (80% inhibition at 1 mg/ml and complete inhibition at 10 mg/ml) [Banbula 1999]; Ala-Ile-pyrrolidin-2-yl boronic acid [Xu 2008]; Ala-Ile-pyrrolidine-2-yl boronic acid [Xu 2008]
KM in Porphyromonas gingivalis: 0.42 mM for Gly-Ala-Pro-beta-naphthylamide [Ito 2006]; 0.42 mM for Gly-Ala-Pro-2-naphthylamide (in 20 mM Tris-HCl buffer (pH 7.0), at 37°C) [Ito 2006]; Michaelis-Menten kinetics [Schulze 2018]
kcat in Porphyromonas gingivalis: 354 s-1 for Gly-Ala-Pro-beta-naphthylamide [Ito 2006]; 354 s-1 for Gly-Ala-Pro-2-naphthylamide (in 20 mM Tris-HCl buffer (pH 7.0), at 37°C) [Ito 2006]
Specific activity in Porphyromonas gingivalis: 2.12 µmol/min/mg (cell free extract) [Ito 2006]; 32.1 µmol/min/mg (purification step, after protamine sulfate treatment) [Ito 2006]; 74.7 µmol/min/mg (purification step, ammonium sulfate precipitation, 35-70% pellet) [Ito 2006]; 118 µmol/min/mg (purification step, chromatography on a Toyopearl HW65C column) [Ito 2006]; 160 µmol/min/mg (purification step, chromatography on a DEAE-Toyopearl column) [Ito 2006]
Localisation in Porphyromonas gingivalis: cell surface [Banbula 1999]
Variants in Porphyromonas gingivalis: S603A (inactive) [Ito 2006]; S603A (inactive mutant) [Ito 2006]; E205A mutant for examination of the function of the glutamate residue in substrate recognition, mutant expressed in inclusion bodies [Xu 2008]; E205Q mutant for examination of the function of the glutamate residue in substrate recognition, mutant expressed in soluble form, no activity detected [Xu 2008]; E636A reduced activity [Xu 2008]; E636A mutant for examination of the function of the glutamate residue in substrate recognition [Xu 2008]
Subunits in Porphyromonas gingivalis: two protein bands which represent different forms of the enzyme are detected by SDS-PAGE: 75800 Da and 81800 Da [Banbula 1999]; dimer (2 * 83000, SDS-PAGE, 2 * 82266, calculated) [Nakajima 2005]; homodimer [Ito 2006]; homodimer (2 * 77000, SDS-PAGE) [Ito 2006]; homodimer (2 * 72500, gel filtration) [Ito 2006]
Molecular weight in Porphyromonas gingivalis: 82266 Da (2 * 83000, SDS-PAGE, 2 * 82266, calculated) [Nakajima 2005]; 83000 Da (2 * 83000, SDS-PAGE, 2 * 82266, calculated) [Nakajima 2005]; 160000 Da (gel filtration) [Nakajima 2005]; 72500 Da (2 * 72500, gel filtration) [Ito 2006]; 77000 Da (determined by SDS-PAGE) [Ito 2006]; 145000 Da (gel filtration) [Ito 2006]; 145000 Da (determined by gel filtration) [Ito 2006]; 154000 Da (SDS-PAGE) [Ito 2006]; 79390 [Xu 2008]; 79390 calculated from amino acid sequence [Xu 2008]
pH optimum in Porphyromonas gingivalis: 6-8 [Banbula 1999]; 7.2 [Ito 2006]; 7.2 (activity assay, Ala-Phe-Pro-beta-naphthylamide is used as a substrate) [Ito 2006]; 7.5 (assay at) [Schulze 2018]
Temperature optimum in Porphyromonas gingivalis: 25 °C (pH 7.6, 0.2 M HEPES, stable for at least 12 h) [Banbula 1999]; 37 °C (pH 7.6, 0.2 M HEPES, stable for at least 12 h) [Banbula 1999]; 42 °C [Ito 2006]; 42 °C (activity assay, Ala-Phe-Pro-beta-naphthylamide is used as a substrate) [Ito 2006]; 37 activity assay [Xu 2008]; 30 °C (assay at) [Schulze 2018]
pI in Porphyromonas gingivalis: 6.17 (calculated) [Nakajima 2005]
Crystal structure in Porphyromonas gingivalis: hanging drop vapour diffusion method, with 1.1 M potassium/sodium tartrate, 100 mM Ches buffer (pH 9.0), and 200 mM lithium sulfate [Ito 2006]; the structure of the ligand-free enzyme is solved at 2.1 A resolution, the structure of the S603A mutant-substrate complex is solved at 2.9 A resolution [Ito 2006]; hanging drop vapour diffusion method, with 100 mM Ches (pH 9.0), 1.1 M potassium/sodium tartrate, 200 mM lithium sulfate [Xu 2008]; the structure of the prolyl tripeptidyl aminopeptidase complexed with the inhibitor is determined at 2.2 A resolution, the structure of the mutant E636A at 2.0 A, and in complex with the inhibitor at 1.95 A resolution [Xu 2008]
Cloning in Porphyromonas gingivalis: expressed in Escherichia coli strain JM83 [Ito 2006]; into the pQE30 vector, lacking the region corresponding to residues 1-38, for transformation of Escherichia coli M15 cells [Ito 2006]; expressed in Escherichia coli M15 cells [Xu 2008]; into the pQE30 vector for transformation of Escherichia coli M15 cells [Xu 2008]
Purification in Porphyromonas gingivalis: Toyopearl HW65C column chromatography and DEAE-Toyopearl column chromatography [Ito 2006]; using a Toyopearl HW65C and a DEAE-Toyopearl column [Ito 2006]; Toyoperal HW650C chromatography and DEAE-Toyopearl column chromatography [Xu 2008]; using a Toyopearl HW650C and a DEAE-Toyopearl column [Xu 2008]
Application in Porphyromonas gingivalis: analysis (continuous assay for endoprotease activity of meprin alpha and beta using prolyl tripeptidyl aminopeptidase and the chromogenic substrate KKGYVADAP-p-nitroanilide) [Schulze 2018]; synthesis (strategy for expression and onestep-purification of the prolyl tripeptidyl peptidase) [Schulze 2018]
KM (mM) in Porphyromonas gingivalis: 0.17 Gly-Ala-Pro-2-naphthylamide wild type enzyme, in 20 mM Tris-HCl (pH 7.0), at 37°C [Xu 2008]; 0.17 Ala-Phe-Pro-beta-naphthylamide E636A mutant [Xu 2008]; 0.38 Gly-Ala-Pro-2-naphthylamide mutant enzyme E636A, in 20 mM Tris-HCl (pH 7.0), at 37°C [Xu 2008]; 0.38 Gly-Ala-Pro-beta-naphthylamide prolyl tripeptidyl aminopeptidase with an N-terminal truncation of 38 residues [Xu 2008]; 0.42 Gly-Ala-Pro-2-naphthylamide wild type enzyme, in 20 mM Tris-HCl (pH 7.0), at 37°C [Xu 2008]; 0.42 Gly-Ala-Pro-beta-naphthylamide prolyl tripeptidyl aminopeptidase with an N-terminal truncation of 38 residues [Xu 2008]; 0.85 Gly-Ala-Pro-2-naphthylamide mutant enzyme E636A, in 20 mM Tris-HCl (pH 7.0), at 37°C [Xu 2008]; 0.85 Ala-Phe-Pro-beta-naphthylamide E636A mutant [Xu 2008]
kcat (1/s) in Porphyromonas gingivalis: 2.65 Gly-Ala-Pro-2-naphthylamide mutant enzyme E636A, in 20 mM Tris-HCl (pH 7.0), at 37°C [Xu 2008]; 2.65 Gly-Ala-Pro-beta-naphthylamide prolyl tripeptidyl aminopeptidase with an N-terminal truncation of 38 residues [Xu 2008]; 6.8 Gly-Ala-Pro-2-naphthylamide mutant enzyme E636A, in 20 mM Tris-HCl (pH 7.0), at 37°C [Xu 2008]; 6.8 Ala-Phe-Pro-beta-naphthylamide E636A mutant [Xu 2008]; 354 Gly-Ala-Pro-2-naphthylamide wild type enzyme, in 20 mM Tris-HCl (pH 7.0), at 37°C [Xu 2008]; 354 Gly-Ala-Pro-beta-naphthylamide prolyl tripeptidyl aminopeptidase with an N-terminal truncation of 38 residues [Xu 2008]; 511 Gly-Ala-Pro-2-naphthylamide wild type enzyme, in 20 mM Tris-HCl (pH 7.0), at 37°C [Xu 2008]; 511 Ala-Phe-Pro-beta-naphthylamide E636A mutant [Xu 2008]
pH Optimum in Porphyromonas gingivalis: 7 activity assay [Xu 2008]
Ki (mM) in Porphyromonas gingivalis: 0.0000881 Ala-Ile-pyrrolidin-2-yl boronic acid wild type enzyme, using Gly-Ala-Pro-2-naphtylamide as a substrate, in 20 mM Tris-HCl (pH 7.0), at 37°C [Xu 2008]; 0.0000881 Ala-Ile-pyrrolidin-2-yl boronic acid prolyl tripeptidyl aminopeptidase with an N-terminal truncation of 38 residues [Xu 2008]; 0.0488 Ala-Ile-pyrrolidin-2-yl boronic acid mutant enzyme E636A, using Gly-Ala-Pro-2-naphtylamide as a substrate, in 20 mM Tris-HCl (pH 7.0), at 37°C [Xu 2008]; 0.0488 Ala-Ile-pyrrolidin-2-yl boronic acid mutant E636A [Xu 2008]
Substrates and products in Streptomyces mobaraensis: Gly-L-Ala-Gly-L-Pro-beta-naphthylamide + H2O -> Gly-L-Ala-Gly-L-Pro + beta-naphthylamine [Umezawa 2004]; Gly-L-Ala-L-Pro-4-nitroanilide + H2O -> Gly-L-Ala-L-Pro + 4-nitroaniline (32% of the activity with L-Ala-L-Ala-L-Pro-4-nitroanilide) [Umezawa 2004]; Gly-L-Ala-L-Pro-beta-naphthylamide + H2O -> Gly-L-Ala-L-Pro + beta-naphthylamine [Umezawa 2004]; L-Ala-L-Ala-L-Pro-4-nitroanilide + H2O -> L-Ala-L-Ala-L-Pro + 4-nitroaniline [Umezawa 2004]; L-Ala-L-Phe-L-Pro-4-nitroanilide + H2O -> L-Ala-L-Phe-L-Pro + 4-nitroaniline (24% of the activity with L-Ala-L-Ala-L-Pro-4-nitroanilide) [Umezawa 2004]; L-Lys-L-Pro-L-Pro-4-nitroanilide + H2O -> L-Pro-L-Pro-L-Pro + 4-nitroaniline (26% of the activity with L-Ala-L-Ala-L-Pro-4-nitroanilide) [Umezawa 2004]; enzyme exhibits tripeptidyl peptidase and tetrapeptidyl peptidase activity, but no other exo- or endo-activites [Umezawa 2004]
Inhibitors (-) in Streptomyces mobaraensis: 1,10-phenanthroline (5 mM, 67% residual activity) [Umezawa 2004]; Pefabloc SC (4 mM, 60% residual activity) [Umezawa 2004]; Phenylmethylsulfonylfluoride (1 mM, no residual activity) [Umezawa 2004]
KM in Streptomyces mobaraensis: 0.072 mM for Gly-L-Ala-L-Pro-beta-naphthylamide (pH 6.5, 30°C) [Umezawa 2004]; 0.26 mM for Gly-L-Ala-Gly-L-Pro-beta-naphthylamide (pH 6.5, 30°C) [Umezawa 2004]
kcat in Streptomyces mobaraensis: 43 s-1 for Gly-L-Ala-Gly-L-Pro-beta-naphthylamide (pH 6.5, 30°C) [Umezawa 2004]; 115 s-1 for Gly-L-Ala-L-Pro-beta-naphthylamide (pH 6.5, 30°C) [Umezawa 2004]
Localisation in Streptomyces mobaraensis: cell wall (connnected to wall through ionic interactions) [Umezawa 2004]
Source tissue in Streptomyces mobaraensis: mycelium [Umezawa 2004]
Post-translational modification in Streptomyces mobaraensis: proteolytic modification (sequence contains an N-terminal signal peptide of 33 amino acids followed by mature protein of 444 amino acids) [Umezawa 2004]
Subunits in Streptomyces mobaraensis: x * 50000, SDS-PAGE [Umezawa 2004]
Molecular weight in Streptomyces mobaraensis: 50000 Da (x * 50000, SDS-PAGE) [Umezawa 2004]
pH optimum in Streptomyces mobaraensis: 6-6.5 [Umezawa 2004]
pH range in Streptomyces mobaraensis: 4.3-8.3 [Umezawa 2004]
Temperature optimum in Streptomyces mobaraensis: 45 °C [Umezawa 2004]; 50 °C (significant decrease in activity above) [Umezawa 2004]
pI in Streptomyces mobaraensis: 10.2 (isoelectric focusing) [Umezawa 2004]
Thermal stability in Streptomyces mobaraensis: 30 °C (stable) [Umezawa 2004]; 40 °C (significant loss of stability above) [Umezawa 2004]
Substrates and products in Prevotella nigrescens: Ala-Ala-Pro-p-nitroanilide + H2O -> Ala-Ala-Pro + p-nitroaniline [Fujimura 2003]; Ala-Phe-Pro-p-nitroanilide + H2O -> Ala-Phe-Pro + p-nitroaniline (66% of the activity with Ala-Ala-Pro-p-nitroanilide) [Fujimura 2003]; Ala-Pro-p-nitroanilide + H2O -> Ala-Pro + p-nitroaniline (13% of the activity with Ala-Ala-Pro-p-nitroanilide) [Fujimura 2003]; Arg-Pro-p-nitroanilide + H2O -> Arg-Pro + p-nitroaniline (22% of the activity with Ala-Ala-Pro-p-nitroanilide) [Fujimura 2003]; Gly-Pro-p-nitroanilide + H2O -> Gly-Pro + p-nitroaniline (3% of the activity with Ala-Ala-Pro-p-nitroanilide) [Fujimura 2003]; Lys-Pro-p-nitroanilide + H2O -> Lys-Pro + p-nitroaniline (24% of the activity with Ala-Ala-Pro-p-nitroanilide) [Fujimura 2003]; no activity with Ala-Phe-p-nitroanilide, Ala-Ala-p-nitroanilide, Ala-p-nitroanilide, Pro-p-nitroanilide, benzoyl-Arg-p-nitroanilide, succinyl-Ala-Ala-Ala-p-nitroanilide, succinyl-Ala-Ala-Pro-p-nitroanilide, tosyl-Gly-Pro-Lys-4-nitroanilide [Fujimura 2003]; Phe-Pro-p-nitroanilide + H2O -> Phe-Pro + p-nitroaniline (13% of the activity with Ala-Ala-Pro-p-nitroanilide) [Fujimura 2003]; Ser-Pro-p-nitroanilide + H2O -> Ser-Pro + p-nitroaniline (13% of the activity with Ala-Ala-Pro-p-nitroanilide) [Fujimura 2003]
Inhibitors (-) in Prevotella nigrescens: 3,4-dichloroisocoumarin (5.0 mM, 36% inhibition) [Fujimura 2003]; diisopropyl fluorophosphate (5.0 mM, 69% inhibition) [Fujimura 2003]; 1 mM NEM, 5 mM 1,10-phenanthroline, 1 mM EDTA, 0.2 mM E64, 0.4 mM antipain, 0.2 mM leupeptin, 1 mg/ml aprotinin, 0.2 mM bestatin or 1 mM mercaptoethanol; no inhibition by [Fujimura 2003]; Pefabloc SC (1.0 mM, 33% inhibition) [Fujimura 2003]; tosyl-L-lysine chloromethyl ketone (1.0 mM, 47% inhibition) [Fujimura 2003]
KM in Prevotella nigrescens: 0.069 mM for Ala-Ala-Pro-p-nitroanilide (pH 7.5, 37°C) [Fujimura 2003]; 0.084 mM for Lys-Pro-p-nitroanilide (pH 7.5, 37°C) [Fujimura 2003]; 0.114 mM for Arg-Pro-p-nitroanilide (pH 7.5, 37°C) [Fujimura 2003]; 0.129 mM for Ala-Phe-Pro-p-nitroanilide (pH 7.5, 37°C) [Fujimura 2003]
Subunits in Prevotella nigrescens: x * 56000, SDS-PAGE [Fujimura 2003]
Molecular weight in Prevotella nigrescens: 56000 Da (x * 56000, SDS-PAGE) [Fujimura 2003]
pH optimum in Prevotella nigrescens: 7-7.5 [Fujimura 2003]
pH range in Prevotella nigrescens: 6-8.5 (no significant activity is observed below pH 6.0 and above pH 8.5) [Fujimura 2003]
Thermal stability in Prevotella nigrescens: 60 °C (5 min, complete loss of activity) [Fujimura 2003]
Storage in Prevotella nigrescens: -40°C, stable for several weeks [Fujimura 2003]; 4°C, stable for 24 h [Fujimura 2003]

Enzyme: EC 3.4.14.12: Xaa-Xaa-Pro tripeptidyl-peptidase.
Protein in Porphyromonas gingivalis: studied in [Banbula 1999, Nakajima 2005]; ptpA (Q7MUW6) [Ito 2006, Xu 2008, Schulze 2018]
Names used in Porphyromonas gingivalis: prolyl tripeptidyl aminopeptidase [Ito 2006, Xu 2008, Schulze 2018]; PTP [Xu 2008, Schulze 2018]; PTP39 [Xu 2008]; PtpA [Schulze 2018]
Protein in Streptomyces mobaraensis: studied in [Umezawa 2004]
Protein in Prevotella nigrescens: studied in [Fujimura 2003]

References:
[Fujimura 2003] Fujimura, S.; Ueda, O.; Shibata, Y.; Hirai, K. Isolation and properties of a tripeptidyl peptidase from a periodontal pathogen Prevotella nigrescens (2003), FEMS Microbiol. Lett., 219, 305-309.
[Banbula 1999] Banbula, A.; Mak, P.; Bugno, M.; Silberring, J.; Dubin, A.; Nelson, D.; Travis, J.; Potempa, J. Prolyl tripeptidyl peptidase from Porphyromonas gingivalis. A novel enzyme with possible pathological implications for the development of peridontitis (1999), J. Biol. Chem., 274, 9246-9252.
[Nakajima 2005] Nakajima, Y.; Ito, K.; Xu, Y.; Yamada, N.; Onohara, Y.; Ito, T.; Yoshimoto, T. Crystallization and preliminary X-ray characterization of prolyl tripeptidyl aminopeptidase from Porphyromonas gingivalis (2005), Acta Crystallogr. Sect. F, F61, 1046-1048.
[Umezawa 2004] Umezawa, Y.; Yokoyama, K.; Kikuchi, Y.; Date, M.; Ito, K.; Yoshimoto, T.; Matsui, H. Novel prolyl tri/tetra-peptidyl aminopeptidase from Streptomyces mobaraensis: substrate specificity and enzyme gene cloning (2004), J. Biochem., 136, 293-300.
[Ito 2006] Ito, K.; Nakajima, Y.; Xu, Y.; Yamada, N.; Onohara, Y.; Ito, T.; Matsubara, F.; Kabashima, T.; Nakayama, K.; Yoshimoto, T. Crystal structure and mechanism of tripeptidyl activity of prolyl tripeptidyl aminopeptidase from Porphyromonas gingivalis (2006), J. Mol. Biol., 362, 228-240.
[Xu 2008] Xu, Y.; Nakajima, Y.; Ito, K.; Zheng, H.; Oyama, H.; Heiser, U.; Hoffmann, T.; Gaertner, U.T.; Demuth, H.U.; Yoshimoto, T. Novel inhibitor for prolyl tripeptidyl aminopeptidase from Porphyromonas gingivalis and details of substrate-recognition mechanism (2008), J. Mol. Biol., 375, 708-719.
[Schulze 2018] Schulze, A.; Wermann, M.; Demuth, H.U.; Yoshimoto, T.; Ramsbeck, D.; Schlenzig, D.; Schilling, S. Continuous assays for meprin alpha and beta using prolyl tripeptidyl aminopeptidase (PtP) from Porphyromonas gingivalis (2018), Anal. Biochem., 559, 11-16 .